MHC cross-dressing can promote interaction between helper or regulatory CD4+ T cells and effector T cells
Extracellular vesicles in allograft rejection and tolerance. Gilles Benichou, et al. Cell Immunol. ;349:104063-104063. PMC7231511, F1

Panel A shows how donor MHC class I cross-dressing of a recipient APC might promote cooperation between CD4+ T helper cells and CD8+ T effector cells by having self-MHC class II + donor peptide (indirect presentation) and donor MHC class I co-presented on the same APC (semi-direct presentation) (three cell cluster).Panel B shows how simultaneous presentation of intact donor MHC molecules (semi-direct pathway) and self-MHC class II bound to a donor peptide (indirect pathway) or a self-peptide on the same recipient APC can promote interaction between regulatory CD4+ Tregs and effector CD4+ and CD8+ T cells. In this scenario, it is possible that Tregs can suppress effector T cells displaying the same self-MHC class II-peptide complex as recipient APCs (T-T interaction). In this setting, effector T cells are specific for donor MHC while Tregs are not donor specific but interact with self-MHC class II-peptide complexes on activated effector T cells.

Possible Homo sapiens genes, matched automatically to the figure's text: CD4, TH, APC
Possible Mus musculus genes, matched automatically to the figure's text: Cd4, Th, Apc
